A compound

## Properties
Formula: C10H14N5O6P
Exact mass: 331.0682
Mol weight: 331.22

## Reactions
ATP + this compound <=> ADP + dADP (R01547, EC 2.7.4.11, 2.7.4.3)
this compound + H2O <=> Deoxyadenosine + Orthophosphate (R02088, EC 3.1.3.5, 3.1.3.89)
ATP + Deoxyadenosine <=> ADP + this compound (R02089, EC 2.7.1.145, 2.7.1.76)
5'-Deoxyadenosin-5'-yl radical + this compound + Acceptor <=> 4'-Phospho-dehydrooxetanocin + 5'-Deoxyadenosine + Reduced acceptor (R13374, EC 5.3.99.13)
this compound + S-Adenosyl-L-methionine <=> 4'-Phospho-dehydrooxetanocin + 5'-Deoxyadenosine + L-Methionine (R13375, EC 5.3.99.13)

## Pathways
Purine metabolism (map00230)
Metabolic pathways (map01100)
Nucleotide metabolism (map01232)

## Classification
Compounds with biological roles > Nucleic acids > Nucleotides > Deoxyribonucleotides

The compound described above: dAMP
KEGG compound C00360
Also called: 2'-Deoxyadenosine 5'-phosphate; 2'-Deoxyadenosine 5'-monophosphate; Deoxyadenylic acid; Deoxyadenosine monophosphate

## Cross-references
CAS: 653-63-4
PubChem: 3651
ChEBI: 17713
PDB-CCD: A1H3G[PDBj] D5M[PDBj] DA[PDBj]
NIKKAJI: J205.943F
